MNXR162897: Lipid body accumulation TAG(18:1(9Z)/16:1(9Z)/16:1(9Z)); plastid to cytosol

Reaction: Triacylglycerol (18:1(9Z)/16:1(9Z)/16:1(9Z)) [side 1] = Triacylglycerol (18:1(9Z)/16:1(9Z)/16:1(9Z)) [side 2]
Mass and charge balanced. Transport between compartments.

The same reaction in each source database:
- BiGG TAG_OLE_HDE_HDEt_h (Lipid body accumulation TAG(18:1(9Z)/16:1(9Z)/16:1(9Z)); plastid to cytosol): Triacylglycerol (18:1(9Z)/16:1(9Z)/16:1(9Z)) [cytosol] = Triacylglycerol (18:1(9Z)/16:1(9Z)/16:1(9Z)) [chloroplast]
